MNXR169712: reaction in the MetaNetX namespace

Reaction: PMF [side 1] + diphosphate [side 1] + a fatty acyl-CoA [side 1] + AMP [side 1] = PMF [side 2] + a fatty acid [side 2] + ATP [side 1] + CoA [side 1]
Not balanced or not checked. Transport between compartments.
Compounds:
- PMF (MNXM01; mnx:PMF), H, charge 1, SMILES [H+]
- diphosphate (MNXM11; chebi:33019), HO7P2, charge -3, SMILES [H]OP(=O)([O-])OP(=O)([O-])[O-]
- a fatty acyl-CoA (MNXM1371183; chebi:77636), C22H31N7O17P3S*, charge -4, SMILES [*]C(=O)SCCNC(=O)CCNC(=O)[C@H](O)C(C)(C)COP(=O)([O-])OP(=O)([O-])OC[C@H]1O[C@@H](N2C=NC3=C2N=CN=C3N)[C@H](O)[C@@H]1OP(=O)([O-])[O-]
- AMP (MNXM728294; chebi:456215), C10H12N5O7P, charge -2, SMILES NC1=NC=NC2=C1N=CN2[C@@H]1O[C@H](COP(=O)([O-])[O-])[C@@H](O)[C@H]1O
- a fatty acid (MNXM1371144; chebi:28868), CO2*, charge -1, SMILES [*]C(=O)[O-]
- ATP (MNXM3; chebi:30616), C10H12N5O13P3, charge -4, SMILES NC1=NC=NC2=C1N=CN2[C@@H]1O[C@H](COP(=O)([O-])OP(=O)([O-])OP(=O)([O-])[O-])[C@@H](O)[C@H]1O
- CoA (MNXM727276; chebi:57287), C21H32N7O16P3S, charge -4, SMILES CC(C)(COP(=O)([O-])OP(=O)([O-])OC[C@H]1O[C@@H](N2C=NC3=C2N=CN=C3N)[C@H](O)[C@@H]1OP(=O)([O-])[O-])[C@@H](O)C(=O)NCCC(=O)NCCS

The same reaction in each source database:
- Rhea 51580: a fatty acid(out) + ATP(in) + CoA(in) + H(+)(out) = a fatty acyl-CoA(in) + AMP(in) + diphosphate(in) + H(+)(in)
